*Transport, Mitochondrial in Trypanosoma cruzi Dm28c
Subsystem of iIS312_Epimastigote, a genome-scale metabolic model of Trypanosoma cruzi Dm28c. It holds 15 reactions.

1. CMP transport, mitochondria (CMPtm)
   CMP [cytosol] ⇌ CMP [mitochondria]

2. Glycerol 3 phosphate shuttle (GLYC3Ptm)
   Glycerol 3-phosphate [cytosol] → Glycerol 3-phosphate [mitochondria]

3. L-glutamine transport via electroneutral transporter (GLNtm)
   L-Glutamine [cytosol] ⇌ L-Glutamine [mitochondria]

4. Glutamate transport  uniporter   mitochondrial (GLUt7m)
   L-Glutamate [cytosol] ⇌ L-Glutamate [mitochondria]

5. 12dgr LM transport (12DGRtm)
   1 2 Diacylglycerol L major [cytosol] ⇌ 1 2 Diacylglycerol L major [mitochondria]

6. Acetoacetate transport via diffusion, mitochondria (ACACtm)
   Acetoacetate [cytosol] ⇌ Acetoacetate [mitochondria]

7. Facilitated diffusion (r1117)
   DTMP [cytosol] ⇌ DTMP [mitochondria]

8. Thymd transport (THYMDtm)
   Thymidine [cytosol] ⇌ Thymidine [mitochondria]

9. ACP exchange (ACPexch)
   Acyl carrier protein [cytosol] ⇌ Acyl carrier protein [mitochondria]

10. 3mgcoa transport (3MGCOAtm)
   3-Methylglutaconyl-CoA [cytosol] ⇌ 3-Methylglutaconyl-CoA [mitochondria]

11. Leucine mitochondrial transport (LEUt5m)
   L-Leucine [cytosol] ⇌ L-Leucine [mitochondria]

12. Valine reversible mitochondrial transport (VALt5m)
   L-Valine [cytosol] ⇌ L-Valine [mitochondria]

13. Palmitoyl-CoA transport (mitochondria) (PMTCOAtm)
   Palmitoyl-CoA (n-C16:0CoA) [mitochondria] ⇌ Palmitoyl-CoA (n-C16:0CoA) [cytosol]

14. Glutathione(ox)transport,mitochondrial (GTHOXtm)
   Oxidized glutathione [cytosol] ⇌ Oxidized glutathione [mitochondria]

15. Tyrosine mitochondrial transport via proton symport (TYRt2m)
   H+ [cytosol] + L-Tyrosine [cytosol] ⇌ H+ [mitochondria] + L-Tyrosine [mitochondria]